ERG10, acetyl-CoA C-acetyltransferase (Saccharomyces cerevisiae S288c)

Lipid-related gene in the LIPID MAPS Proteome Database (LMP006947). Gene ID 856079. UniProt P41338.

Synonyms: LPB3; TSM0115
EC Number: 2.3.1.9
Biophysicochemical Properties: Kinetic parameters: KM=0.16 mM for CoA {ECO:0000269 PubMed:5571829}; KM=0.35 mM for acetoacetyl-CoA {ECO:0000269 PubMed:5571829}; pH dependence: Optimum pH is 8.8. {ECO:0000269 PubMed:5571829};
Biophysicochemical Properties: Kinetic parameters: KM=0.16 mM for CoA ; KM=0.35 mM for acetoacetyl-CoA ; pH dependence: Optimum pH is 8.8. ;
Catalytic Activity: 2 acetyl-CoA = CoA + acetoacetyl-CoA
Catalytic Activity: 2 acetyl-CoA = CoA + acetoacetyl-CoA. {ECO:0000255 PROSITE-ProRule:PRU10020}.
Function: Catalyzes the formation of acetoacetyl-CoA in the biosynthesis of mevalonate, an intermediate required for the biosynthesis of sterols and nonsterol isoprenoids.
Induction: Induced by low intracellular sterol levels
Induction: Induced by low intracellular sterol levels. {ECO:0000269 PubMed:8754796}.
Pathway: Metabolic intermediate biosynthesis; (R)-mevalonate biosynthesis; (R)-mevalonate from acetyl-CoA: step 1/3.
Similarity: Belongs to the thiolase family
Similarity: Belongs to the thiolase family. {ECO:0000305}.
Subcellular Location: Cytoplasm.
Subunit: Multimeric.
KEGG pathways: Biosynthesis of secondary metabolites; Butanoate metabolism; C5 isoprenoid biosynthesis, mevalonate pathway; Carbon metabolism; Fatty acid degradation; Fatty acid metabolism; Glyoxylate and dicarboxylate metabolism; Lysine degradation; Metabolic pathways; Propanoate metabolism; Pyruvate metabolism; Synthesis and degradation of ketone bodies; Terpenoid backbone biosynthesis; Tryptophan metabolism; Valine, leucine and isoleucine degradation
BioCyc pathways: acetoacetate degradation (to acetyl CoA); glutaryl-CoA degradation; mevalonate pathway; mevalonate pathway I; superpathway of ergosterol biosynthesis; superpathway of ergosterol biosynthesis I; superpathway of geranylgeranyldiphosphate biosynthesis I (via mevalonate); superpathway of lysine degradation
Reactome pathways: Branched-chain amino acid catabolism; Fatty acid, triacylglycerol, and ketone body metabolism; Ketone body metabolism; Metabolism; Metabolism of amino acids and derivatives; Metabolism of lipids and lipoproteins; Synthesis of Ketone Bodies; Utilization of Ketone Bodies
GO function: acetyl-CoA C-acetyltransferase activity (IDA); metal ion binding (IEA)
GO process: ergosterol biosynthetic process (IMP)
GO component: cytoplasm (IDA)
Domains: Thiolase; Thiolase, C-terminal; Thiolase, N-terminal; Thiolase, active site; Thiolase, acyl-enzyme intermediate active site; Thiolase, conserved site; Thiolase-like; Thiolase-like, subgroup